Curated chemical-gene interactions, Comparative Toxicogenomics Database
Organism: Rattus norvegicus

The compound results in increased expression of mRNA:
- Cyp2c13, Cyp2e1, Cyp3a2 (PMID 18080289)
- Calu (PMID 17994578)

The compound results in decreased expression of mRNA:
- Cyp2c12 (PMID 18080289)

Interactions in context:
- CYP2E1 protein results in decreased susceptibility to the compound (PMID 18080289)
- CYP3A2 protein results in decreased susceptibility to the compound (PMID 18080289)
- CYP3A23-3A1 protein results in decreased susceptibility to the compound (PMID 18080289)
- VKORC1 gene mutant form results in decreased susceptibility to the compound (PMID 19752778)
- VKORC1 gene polymorphism results in decreased susceptibility to the compound (PMID 17994578)
- VKORC1 protein affects the susceptibility to the compound (PMID 17994578)
- VKORC1 protein polymorphism results in decreased susceptibility to the compound (PMID 27117082)

Compound: bromadiolone (MeSH C021636)
